tRNA N6-adenosine threonylcarbamoyltransferase (tsaD, b3064, UniProt P05852)

Organism: Escherichia coli K-12 MG1655
EC: 2.3.1.234
General function: threonylcarbamoyladenosine biosynthetic process
Specific function: Required for the formation of a threonylcarbamoyl group on adenosine at position 37 (t(6)A37) in tRNAs that read codons beginning with adenine. Is probably involved in the transfer of the threonylcarbamoyl moiety of threonylcarbamoyl-AMP (TC-AMP) to the N6 group of A37, together with TsaE and TsaB. TsaD likely plays a direct catalytic role in this reaction. May also be involved in the metabolism of glycated proteins, but does not show sialoglycoprotease activity against glycophorin A.

Metabolites
Adenosine monophosphate; L-Threonylcarbamoyladenylate

Gene Ontology
Function: cytosol; glycoprotein binding; identical protein binding; iron ion binding; metalloendopeptidase activity; peptidase activity; proteolysis; threonylcarbamoyladenosine biosynthetic process; transferase activity, transferring acyl groups other than amino-acyl groups